9-fluorenone
Rattus norvegicus, Comparative Toxicogenomics Database, MeSH C028401

9-fluorenone results in increased expression of protein:
- Cyp1a1, Cyp2b1, Cyp3a2 (PMID 10445401)
